Pathway figure: Shedding light on the role of CX3CR1 in the pathogenesis of schizophrenia
Paper: Shedding light on the role of CX3CR1 in the pathogenesis of schizophrenia. Katarzyna Chamera, et al. Pharmacol Rep. 2021;73(4):1063-1078. PMC8413165, F2

Caption: The role of the CX3CL1–CX3CR1 signaling pathway in the pathology of schizophrenia. In physiological conditions, the interaction of CX3CL1 with CX3CR1 is essential for the regulation of multiple processes in the brain. The disturbances within this axis and subsequent disruptions within these mechanisms implicate the CX3CL1–CX3CR1 dyad in schizophrenia
